Disease: Nonsyndromic congenital nail disorder
KEGG disease H01307
Category: Skin disease

Nonsyndromic congenital nail disorder (NDNC) is rare and has been reported in only a small number of families. There is a variable expression of nail phenotypes among individuals. It has been identified that mutations in the RSPO4 and FZD6, components of the Wnt pathway, cause hypoplastic nail disorders. Hereditary leukonychia is caused by mutations in PLCD1. Defects in COL7A1 can cause heterogeneous clinical phenotypes extending from simple toe-nail dystrophy without skin fragility to typical dominant dystrophic epidermolysis bullosa.

Genes:
* (NDNC1) FZD6 (frizzled class receptor 6)
* (NDNC3) PLCD1 (phospholipase C delta 1)
* (NDNC4) RSPO4 (R-spondin 4)
* (NDNC8) COL7A1 (collagen type VII alpha 1 chain)

Pathways:
* Wnt signaling pathway (hsa04310)
* Calcium signaling pathway (hsa04020)
* Cadherin signaling (hsa04519)

Networks:
* WNT signaling (nt06505)
* Calcium signaling (nt06528)
* Cadherin signaling (nt06549)

Subgroups:
* Anonychia congenita

Classification:
* Human diseases in ICD-11 classification > 14 Diseases of the skin > Genetic or developmental disorders affecting the skin > EC22  Genetic defects of nails or nail growth
* Pathway-based classification of diseases > Signal transduction > nt06505  WNT signaling
* Pathway-based classification of diseases > Signal transduction > nt06528  Calcium signaling
* Pathway-based classification of diseases > Cellular processes > nt06549  Cadherin signaling

Comment:
* Defects in RSPO4 are the cause of Anonychia congenita. [DS:H00683]
* Dominant dystrophic epidermolysis bullosa is described in H00587. [DS:H00587]

Cross-references:
* ICD-11: EC22.0
* MeSH: C562907
* OMIM: 161050 151600 607523

References:
* Naz G et al. FZD6 encoding the Wnt receptor frizzled 6 is mutated in autosomal-recessive nail dysplasia. Br J Dermatol 166:1088-94 (2012) PMID:22211385 [NDNC1]
* Kiuru M et al. Hereditary leukonychia, or porcelain nails, resulting from mutations in PLCD1. Am J Hum Genet 88:839-44 (2011) PMID:21665001 [NDNC3]
* Blaydon DC et al. The gene encoding R-spondin 4 (RSPO4), a secreted protein implicated in Wnt signaling, is mutated in inherited anonychia. Nat Genet 38:1245-7 (2006) PMID:17041604 [NDNC4]
* Nakamura H et al. The G2028R glycine substitution mutation in COL7A1 leads to marked inter-familiar clinical heterogeneity in dominant dystrophic epidermolysis bullosa. J Dermatol Sci 34:195-200 (2004) PMID:15113589 [NDNC8]
